Reaction: Leu-Ser-Trp (MNXM744769) [side 1] = Leu-Ser-Trp (MNXM744769) [side 2]
Mass and charge balanced. Transport between compartments.
Compounds:
- Leu-Ser-Trp (MNXM744769; chebi:159514), C20H28N4O5, charge 0, SMILES CC(C)C[C@H](N)C(=O)N[C@@H](CO)C(=O)N[C@@H](CC1=CNC2=C1C=CC=C2)C(=O)O

The same reaction in each source database:
- BiGG: Leucyl-Seryl-Tryptophan [model boundary] = Leucyl-Seryl-Tryptophan [extracellular]

Names: Exchange of LeuSerTrp

Source identifiers: BiGG EX_leusertrp_e
MetaNetX MNXR156876
